YMR321C (SGD:S000004940)
Organism: Saccharomyces cerevisiae S288C
Type: Gene Ontology causal activity model

Annotated activities:
- YMR321C has no recorded biological process [no data found: GO_REF:0000015]
- YMR321C has zinc ion binding [automatically integrated combinatorial: PMID 30358795]
Other statements:
- YMR321C has no recorded location [no data found: GO_REF:0000015]